N(4)-(alpha-D-Glc-(1->2)-alpha-D-Glc-(1->3)-alpha-D-Glc-(1->3)-alpha-D-Man-(1->2)-alpha-D-Man-(1->2)-alpha-D-Man-(1->3)-[alpha-D-Man-(1->2)-alpha-D-Man-(1->3)-[alpha-D-Man-(1->2)-alpha-D-Man-(1->6)]-alpha-D-Man-(1->6)]-beta-D-Man-(1->4)-beta-D-GlcNAc-(1->4)-alpha-D-GlcNAc)-L-asparaginyl-[protein] (cpd42378) in ModelSEED biochemistry

Formed in:
- L-asparaginyl-[protein] + alpha-D-Glc-(1->2)-alpha-D-Glc-(1->3)-alpha-D-Glc-(1->3)-alpha-D-Man-(1->2)-alpha-D-Man-(1->2)-alpha-D-Man-(1->3)-[alpha-D-Man-(1->2)-alpha-D-Man-(1->3)-[alpha-D-Man-(1->2)-alpha-D-Man-(1->6)]-alpha-D-Man-(1->6)]-beta-D-Man-(1->4)-beta-D-GlcNAc-(1->4)-alpha-D-GlcNAc-diphosphodolichol <=> H+ + Dolichyl diphosphate + N(4)-(alpha-D-Glc-(1->2)-alpha-D-Glc-(1->3)-alpha-D-Glc-(1->3)-alpha-D-Man-(1->2)-alpha-D-Man-(1->2)-alpha-D-Man-(1->3)-[alpha-D-Man-(1->2)-alpha-D-Man-(1->3)-[alpha-D-Man-(1->2)-alpha-D-Man-(1->6)]-alpha-D-Man-(1->6)]-beta-D-Man-(1->4)-beta-D-GlcNAc-(1->4)-alpha-D-GlcNAc)-L-asparaginyl-[protein] (rxn52943)
Consumed in:
- H2O + N(4)-(alpha-D-Glc-(1->2)-alpha-D-Glc-(1->3)-alpha-D-Glc-(1->3)-alpha-D-Man-(1->2)-alpha-D-Man-(1->2)-alpha-D-Man-(1->3)-[alpha-D-Man-(1->2)-alpha-D-Man-(1->3)-[alpha-D-Man-(1->2)-alpha-D-Man-(1->6)]-alpha-D-Man-(1->6)]-beta-D-Man-(1->4)-beta-D-GlcNAc-(1->4)-alpha-D-GlcNAc)-L-asparaginyl-[protein] <=> beta-D-Glucose + N(4)-(alpha-D-Glc-(1->3)-alpha-D-Glc-(1->3)-alpha-D-Man-(1->2)-alpha-D-Man-(1->2)-alpha-D-Man-(1->3)-[alpha-D-Man-(1->2)-alpha-D-Man-(1->3)-[alpha-D-Man-(1->2)-alpha-D-Man-(1->6)]-alpha-D-Man-(1->6)]-beta-D-Man-(1->4)-beta-D-GlcNAc-(1->4)-alpha-D-GlcNAc)-L-asparaginyl-[protein] (rxn54002)